# Biosynthesis of secondary metabolites (part 27 of 29)
KEGG reference pathway map01110

Further reactions:
Xanthotoxin <=> 5-Hydroxyxanthotoxin. Reaction R12877: Xanthotoxin + NADPH + Oxygen + H+ <=> 5-Hydroxyxanthotoxin + NADP+ + H2O [EC 1.14.14.-]. Catalysed by cytochrome P450 family 71 subfamily AZ (CYP71AZ, K25523).
Umbelliferone <=> Osthenol. Reaction R09000: Umbelliferone + Dimethylallyl diphosphate <=> Osthenol + Diphosphate [EC 2.5.1.139]. Catalysed by umbelliferone 6-dimethylallyltransferase (PT, K21588).
(+)-Columbianetin <=> Angelicin. Reaction R09002: (+)-Columbianetin + [Reduced NADPH---hemoprotein reductase] + Oxygen <=> Angelicin + [Oxidized NADPH---hemoprotein reductase] + Acetone + 2 H2O [EC 1.14.14.148, 1.14.13.115]. Catalysed by angelicin synthase (CYP71AJ4, K21715).
Primary fluorescent chlorophyll catabolite <=> Red chlorophyll catabolite. Reaction R09032: Primary fluorescent chlorophyll catabolite + 2 Oxidized ferredoxin <=> Red chlorophyll catabolite + 2 Reduced ferredoxin + 2 H+ [EC 1.3.7.12]. Catalysed by red chlorophyll catabolite reductase (RCCR, ACD2, K13545).
Bacteriochlorophyllide d <=> Bacteriochlorophyllide c. Reaction R09063: Bacteriochlorophyllide d + S-Adenosyl-L-methionine <=> Bacteriochlorophyllide c + S-Adenosyl-L-homocysteine [EC 2.1.1.333]. Catalysed by bacteriochlorophyllide d C-20 methyltransferase (bchU, K13604).
Bacteriochlorophyllide c <=> Bacteriochlorophyll c. Reaction R09064: Bacteriochlorophyllide c + trans,trans-Farnesyl diphosphate <=> Bacteriochlorophyll c + Diphosphate [EC 2.5.1.-]. Catalysed by bacteriochlorophyll c synthase (bchK, K13605).
Bacteriochlorophyllide c <=> Bacteriochlorophyllide e. Reaction R11710: 2 S-Adenosyl-L-methionine + Bacteriochlorophyllide c + H2O <=> Bacteriochlorophyllide e + 2 5'-Deoxyadenosine + 2 L-Methionine [EC 1.17.98.2]. Catalysed by bacteriochlorophyllide c C-7(1)-hydroxylase (bciD, K21312).
Bacteriochlorophyllide d <=> Bacteriochlorophyll d. Reaction R09065: Bacteriochlorophyllide d + trans,trans-Farnesyl diphosphate <=> Bacteriochlorophyll d + Diphosphate [EC 2.5.1.-]. Catalysed by bacteriochlorophyll c synthase (bchK, K13605).
alpha-D-Glucose <=> alpha-D-Glucose 6-phosphate. Reaction R09085: alpha-D-Glucose + ADP <=> alpha-D-Glucose 6-phosphate + AMP [EC 2.7.1.147]. Catalysed by ADP-dependent phosphofructokinase/glucokinase (pfkC, K00918); ADP-dependent glucokinase (ADPGK, K08074).
Links Benzoate and Pyruvophenone. Reaction R09088: Benzoate + Pyruvate <=> Pyruvophenone + CO2.
Reaction R09089: Pyruvophenone <=> Cathinone [EC 2.6.1.-].
Reaction R08466: Cathinone <=> (-)-Norephedrine.
Links (-)-Norephedrine and Ephedrine. Reaction R08467: (-)-Norephedrine + S-Adenosyl-L-methionine <=> Ephedrine + S-Adenosyl-L-homocysteine [EC 2.1.1.-].
Links Ephedrine and (R)-2-Methylimino-1-phenylpropan-1-ol. Reaction R03614: Ephedrine + NAD+ <=> (R)-2-Methylimino-1-phenylpropan-1-ol + NADH + H+ [EC 1.5.1.18]. Enzyme: ephedrine dehydrogenase.
Ethanol <=> Acetaldehyde. Reaction R09127: Ethanol + 2 Ferricytochrome cL <=> Acetaldehyde + 2 Ferrocytochrome cL + 2 H+ [EC 1.1.2.7]. Catalysed by methanol dehydrogenase (cytochrome c) subunit 1 (mdh1, mxaF, K14028); methanol dehydrogenase (cytochrome c) subunit 2 (mdh2, mxaI, K14029).
(2R)-2-Hydroxy-2-methylbutanenitrile <=> Hydrogen cyanide. Reaction R09358: (2R)-2-Hydroxy-2-methylbutanenitrile <=> Methyl ethyl ketone + Hydrogen cyanide [EC 4.1.2.46]. Catalysed by aliphatic (R)-hydroxynitrile lyase (K14577).
Links beta-Hydroxyarginine and L-Capreomycidine. Reaction R09364: beta-Hydroxyarginine <=> L-Capreomycidine + H2O [EC 4.2.1.145]. Catalysed by capreomycidine synthase (vioD, K20615).
Long-chain aldehyde <=> Alkane. Reaction R09466: Long-chain aldehyde <=> Alkane + CO [EC 4.1.99.5]. Catalysed by aldehyde decarbonylase (CER1, K15404).
Reaction R09467: Alkane <=> Secondary alcohol. Catalysed by midchain alkane hydroxylase (MAH1, CYP96A15, K15405).
Reaction R09468: Secondary alcohol <=> Ketone. Catalysed by midchain alkane hydroxylase (MAH1, CYP96A15, K15405).
Ethanol <=> Acetaldehyde. Reaction R09479: Ethanol + Ubiquinone <=> Acetaldehyde + Ubiquinol [EC 1.1.5.5]. Catalysed by alcohol dehydrogenase (quinone), dehydrogenase subunit (adhA, K22473); alcohol dehydrogenase (quinone), cytochrome c subunit (adhB, K22474).
Arabidiol <=> (S)-2,3-Epoxysqualene. Reaction R09700: Arabidiol <=> (S)-2,3-Epoxysqualene + H2O [EC 4.2.1.124]. Catalysed by arabidiol synthase (PEN1, K15823).
Dammarenediol-II <=> (S)-2,3-Epoxysqualene. Reaction R09701: Dammarenediol-II <=> (S)-2,3-Epoxysqualene + H2O [EC 4.2.1.125]. Catalysed by dammarenediol II synthase (DDS, K15817).
Butanoyl-CoA <=> Crotonoyl-CoA. Reaction R09738: Butanoyl-CoA + NADP+ <=> Crotonoyl-CoA + NADPH + H+ [EC 1.3.1.86]. Catalysed by crotonyl-CoA reductase (ccrA, K17829).
Versicolorone <=> 1'-Hydroxyversicolorone. Reaction R09756: Versicolorone + NADP+ <=> 1'-Hydroxyversicolorone + NADPH + H+ [EC 1.1.1.353]. Catalysed by versiconal hemiacetal acetate reductase (VRDA, K17647).
dTDP-3-amino-3,6-dideoxy-alpha-D-galactopyranose <=> dTDP-3-dimethylamino-3,6-dideoxy-alpha-D-galactopyranose. Reaction R09821: dTDP-3-amino-3,6-dideoxy-alpha-D-galactopyranose + 2 S-Adenosyl-L-methionine <=> dTDP-3-dimethylamino-3,6-dideoxy-alpha-D-galactopyranose + 2 S-Adenosyl-L-homocysteine [EC 2.1.1.236]. Catalysed by dTDP-3-amino-3,6-dideoxy-alpha-D-galactopyranose N,N-dimethyltransferase (ravNMT, K20682).
dTDP-3-amino-3,6-dideoxy-alpha-D-galactopyranose <=> dTDP-3-dehydro-6-deoxy-alpha-D-galactopyranose. Reaction R09824: dTDP-3-amino-3,6-dideoxy-alpha-D-galactopyranose + 2-Oxoglutarate <=> dTDP-3-dehydro-6-deoxy-alpha-D-galactopyranose + L-Glutamate [EC 2.6.1.90]. Catalysed by dTDP-3-amino-3,6-dideoxy-alpha-D-galactopyranose transaminase (fdtB, K20680).
(2E,6E)-Farnesol <=> trans,trans-Farnesyl phosphate. Reaction R09849: (2E,6E)-Farnesol + CTP <=> trans,trans-Farnesyl phosphate + CDP [EC 2.7.1.216]. Catalysed by farnesol kinase (FOLK, K15892).
Links trans,trans-Farnesyl phosphate and trans,trans-Farnesyl diphosphate. Reaction R09850: trans,trans-Farnesyl phosphate + CTP <=> trans,trans-Farnesyl diphosphate + CDP [EC 2.7.4.32]. Enzyme: farnesyl phosphate kinase.
Reaction R09851: Proansamitocin <=> 19-Chloroproansamitocin. Catalysed by FADH2-dependent halogenase (asm12, K16033).
Reaction R09852: 19-Chloroproansamitocin <=> 20-O-Methyl-19-chloroproansamitocin. Catalysed by 20-O-methyltransferase (asm7, K16034).
20-O-Methyl-19-chloroproansamitocin <=> N-Demethyl-desepoxymaytansinol. Reaction R09853: 20-O-Methyl-19-chloroproansamitocin + Carbamoyl phosphate <=> N-Demethyl-desepoxymaytansinol + Orthophosphate [EC 2.1.3.-]. Catalysed by 7-O-carbamoyltransferase (asm21, K16035).
N-Demethyl-desepoxymaytansinol <=> N-Demethyl-desepoxyansamitocin P-3. Reaction R09854: N-Demethyl-desepoxymaytansinol + 2-Methylpropanoyl-CoA <=> N-Demethyl-desepoxyansamitocin P-3 + CoA. Catalysed by 3-O-acyltransferase (asm19, K16036).
Reaction R09855: N-Demethyl-desepoxyansamitocin P-3 <=> N-Demethylansamitocin P-3. Catalysed by 4,5-epoxidase (asm11, K16037).
N-Demethylansamitocin P-3 <=> Ansamitocin P-3. Reaction R09856: S-Adenosyl-L-methionine + N-Demethylansamitocin P-3 <=> S-Adenosyl-L-homocysteine + Ansamitocin P-3 [EC 2.1.1.-]. Catalysed by N-methyltransferase (asm10, K16038).
N-Demethylansamitocin P-3 <=> Ansamitocinoside P-3. Reaction R09857: UDP-glucose + N-Demethylansamitocin P-3 <=> UDP + Ansamitocinoside P-3 [EC 2.4.1.-]. Catalysed by N-glycosyltransferase (asm25, K16039).
Ansamitocinoside P-3 <=> 4''-O-Carbamoyl ansamitocinoside P-3. Reaction R09858: Ansamitocinoside P-3 + Carbamoyl phosphate <=> 4''-O-Carbamoyl ansamitocinoside P-3 + Orthophosphate [EC 2.1.3.-]. Catalysed by 7-O-carbamoyltransferase (asm21, K16035).
dTDP-3-amino-3,6-dideoxy-alpha-D-galactopyranose <=> dTDP-3-acetamido-3,6-dideoxy-alpha-D-galactopyranose. Reaction R09873: Acetyl-CoA + dTDP-3-amino-3,6-dideoxy-alpha-D-galactopyranose <=> CoA + dTDP-3-acetamido-3,6-dideoxy-alpha-D-galactopyranose [EC 2.3.1.197]. Catalysed by dTDP-3-amino-3,6-dideoxy-alpha-D-galactopyranose 3-N-acetyltransferase (fdtC, K20681).
Copal-8-ol diphosphate <=> Geranylgeranyl diphosphate. Reaction R09967: Copal-8-ol diphosphate <=> Geranylgeranyl diphosphate + H2O [EC 4.2.1.133]. Catalysed by copal-8-ol diphosphate hydratase (CLS, K20516); copal-8-ol diphosphate hydratase / cis-abienol synthase (CAS, K20518).
(2R)-2-Hydroxy-2-methylbutanenitrile <=> Lotaustralin. Reaction R10037: (2R)-2-Hydroxy-2-methylbutanenitrile + UDP-glucose <=> UDP + Lotaustralin [EC 2.4.1.63]. Catalysed by cyanohydrin UDP-glucosyltransferase (UGT85K, K16266).
2'-Deamino-2'-hydroxyneamine <=> 2'-Deamino-2'-hydroxy-6'-dehydroparomamine. Reaction R10094: 2'-Deamino-2'-hydroxyneamine + 2-Oxoglutarate <=> 2'-Deamino-2'-hydroxy-6'-dehydroparomamine + L-Glutamate [EC 2.6.1.94]. Catalysed by neamine transaminase / 2'-deamino-2'-hydroxyneamine transaminase (kacL, K20568).
dTDP-6-deoxy-beta-L-talose <=> dTDP-4-dehydro-beta-L-rhamnose. Reaction R10190: dTDP-6-deoxy-beta-L-talose + NAD+ <=> dTDP-4-dehydro-beta-L-rhamnose + NADH + H+ [EC 1.1.1.339, 1.1.1.344]. Catalysed by dTDP-6-deoxy-L-talose 4-dehydrogenase (NAD+) (tll, K19180); dTDP-6-deoxy-L-talose 4-dehydrogenase [NAD(P)+] (tal, K19652).
(+)-Secoisolariciresinol <=> (-)-Lariciresinol. Reaction R10228: (+)-Secoisolariciresinol + NADP+ <=> (-)-Lariciresinol + NADPH + H+ [EC 1.23.1.4]. Catalysed by pinoresinol/lariciresinol reductase (PLR, K21568).
(-)-Lariciresinol <=> (-)-Pinoresinol. Reaction R10227: (-)-Lariciresinol + NADP+ <=> (-)-Pinoresinol + NADPH + H+ [EC 1.23.1.3]. Catalysed by pinoresinol/lariciresinol reductase (PLR, K21568).
Agroclavine <=> 6,8-Dimethyl-6,7,8,9-tetradehydroergoline. Reaction R10229: Agroclavine + NADP+ <=> 6,8-Dimethyl-6,7,8,9-tetradehydroergoline + NADPH + H+ [EC 1.5.1.46]. Catalysed by agroclavine dehydrogenase (EASG, K21819).
Copal-8-ol diphosphate <=> Sclareol. Reaction R10241: Copal-8-ol diphosphate + H2O <=> Sclareol + Diphosphate [EC 4.2.3.141]. Catalysed by sclareol synthase (SS, K20519).
Copal-8-ol diphosphate <=> cis-Abienol. Reaction R10276: Copal-8-ol diphosphate <=> cis-Abienol + Diphosphate [EC 4.2.3.140]. Catalysed by cis-abienol synthase (ABS, K20517); copal-8-ol diphosphate hydratase / cis-abienol synthase (CAS, K20518).
Reaction R10279: dTDP-6-deoxy-beta-L-talose <=> dTDP-L-rhamnose [EC 5.1.3.25]. Catalysed by dTDP-L-rhamnose 4-epimerase (wbiB, K17947).
Reaction R10410: beta-Paxitriol <=> Paxilline.
(2E,6E)-Farnesol <=> 2-trans,6-trans-Farnesal. Reaction R10412: (2E,6E)-Farnesol + NAD+ <=> 2-trans,6-trans-Farnesal + NADH + H+ [EC 1.1.1.354]. Catalysed by NAD+-dependent farnesol dehydrogenase (FLDH, K15891).
2'-Deamino-2'-hydroxyneamine <=> Kanamycin A. Reaction R10424: UDP-kanosamine + 2'-Deamino-2'-hydroxyneamine <=> UDP + Kanamycin A [EC 2.4.1.301]. Catalysed by 2'-deamino-2'-hydroxyneamine 1-alpha-D-kanosaminyltransferase (kanE, kanM2, K20573).
Kanamycin A <=> 2'-Dehydrokanamycin A. Reaction R10417: Kanamycin A + NADP+ <=> 2'-Dehydrokanamycin A + NADPH + H+ [EC 1.1.1.355]. Catalysed by 2'-dehydrokanamycin reductase (kanK, kacC, K20152).
Kanamycin A <=> 6''-O-Carbamoylkanamycin A. Reaction R10768: Kanamycin A + Carbamoyl phosphate + ATP + H2O <=> 6''-O-Carbamoylkanamycin A + AMP + Diphosphate + Orthophosphate [EC 6.1.2.2]. Catalysed by nebramycin 5' synthase (tobZ, K20579).
Kanamycin A <=> 6'-Oxokanamycin X. Reaction R11269: Kanamycin A + 2-Oxoglutarate <=> 6'-Oxokanamycin X + L-Glutamate [EC 2.6.1.94]. Catalysed by neamine transaminase / 2'-deamino-2'-hydroxyneamine transaminase (kacL, K20568).
Neamine <=> Kanamycin B. Reaction R10425: UDP-kanosamine + Neamine <=> UDP + Kanamycin B [EC 2.4.1.301]. Catalysed by 2'-deamino-2'-hydroxyneamine 1-alpha-D-kanosaminyltransferase (kanE, kanM2, K20573).
Kanamycin B <=> 2'-Dehydrokanamycin A. Reaction R10312: Kanamycin B + 2-Oxoglutarate + Oxygen <=> 2'-Dehydrokanamycin A + Succinate + Ammonia + CO2 [EC 1.14.11.37]. Catalysed by kanamycin B dioxygenase (kanJ, kacB, K20574).
Kanamycin B <=> 6'-Oxokanamycin C. Reaction R11270: Kanamycin B + 2-Oxoglutarate <=> 6'-Oxokanamycin C + L-Glutamate [EC 2.6.1.94]. Catalysed by neamine transaminase / 2'-deamino-2'-hydroxyneamine transaminase (kacL, K20568).
Kanamycin B <=> Nebramycin factor 4. Reaction R11279: Kanamycin B + Carbamoyl phosphate + ATP + H2O <=> Nebramycin factor 4 + AMP + Diphosphate + Orthophosphate [EC 6.1.2.2]. Catalysed by nebramycin 5' synthase (tobZ, K20579).
Versicolorone <=> Versiconol acetate. Reaction R10478: Versicolorone + NADPH + H+ + Oxygen <=> Versiconol acetate + NADP+ + H2O. Catalysed by hydroxyversicolorone monooxygenase (STCW, K24855).
Versiconol acetate <=> Versiconol. Reaction R10398: Versiconol acetate + H2O <=> Versiconol + Acetate [EC 3.1.1.94]. Catalysed by versiconal hemiacetal acetate esterase (ESTA, K17648).
Versiconol <=> Versiconal. Reaction R10400: Versiconol + NADP+ <=> Versiconal + NADPH + H+ [EC 1.1.1.353]. Catalysed by versiconal hemiacetal acetate reductase (VRDA, K17647).
Versiconol acetate <=> Versiconal hemiacetal acetate. Reaction R10399: Versiconol acetate + NADP+ <=> Versiconal hemiacetal acetate + NADPH + H+ [EC 1.1.1.353]. Catalysed by versiconal hemiacetal acetate reductase (VRDA, K17647).
meso-2,3-Butanediol <=> (S)-Acetoin. Reaction R10504: meso-2,3-Butanediol + NAD+ <=> (S)-Acetoin + NADH + H+ [EC 1.1.1.-]. Catalysed by (R,R)-butanediol dehydrogenase / meso-butanediol dehydrogenase / diacetyl reductase (BDH, butB, K00004).
meso-2,3-Butanediol <=> (R)-Acetoin. Reaction R10505: meso-2,3-Butanediol + NAD+ <=> (R)-Acetoin + NADH + H+ [EC 1.1.1.-]. Catalysed by meso-butanediol dehydrogenase / (S,S)-butanediol dehydrogenase / diacetyl reductase (butA, budC, K03366); meso-butanediol dehydrogenase / (S,S)-butanediol dehydrogenase / diacetyl reductase (budC, K18009).
Reaction R10536: dTDP-D-fucose <=> dTDP-alpha-D-fucofuranose [EC 5.4.99.59]. Catalysed by dTDP-fucopyranose mutase (fcf2, K20678).
Dammarenediol-II <=> Protopanaxadiol. Reaction R10540: Dammarenediol-II + [Reduced NADPH---hemoprotein reductase] + Oxygen <=> Protopanaxadiol + [Oxidized NADPH---hemoprotein reductase] + H2O [EC 1.14.14.120, 1.14.13.183]. Catalysed by dammarenediol 12-hydroxylase (CYP716A47, PPDS, K20545).
Protopanaxadiol <=> Protopanaxatriol. Reaction R10591: Protopanaxadiol + [Reduced NADPH---hemoprotein reductase] + Oxygen <=> Protopanaxatriol + [Oxidized NADPH---hemoprotein reductase] + H2O [EC 1.14.14.121, 1.14.13.184]. Catalysed by protopanaxadiol 6-hydroxylase (CYP716A53, K20546).
Protopanaxatriol <=> Ginsenoside Rh1. Reaction R12388: UDP-glucose + Protopanaxatriol <=> UDP + Ginsenoside Rh1 [EC 2.4.1.367]. Catalysed by ginsenoside 6-O-glucosyltransferase (UGTPg100, K23524).
Protopanaxatriol <=> Ginsenoside F1. Reaction R12995: UDP-glucose + Protopanaxatriol <=> UDP + Ginsenoside F1 [EC 2.4.1.366]. Catalysed by ginsenoside F1 6-O-glucosyltransferase (UGTPg101, K23523).
Ginsenoside F1 <=> Ginsenoside Rg1. Reaction R12387: UDP-glucose + Ginsenoside F1 <=> UDP + Ginsenoside Rg1 [EC 2.4.1.366, 2.4.1.367]. Catalysed by ginsenoside F1 6-O-glucosyltransferase (UGTPg101, K23523); ginsenoside 6-O-glucosyltransferase (UGTPg100, K23524).
Protopanaxadiol <=> Ginsenoside C-K. Reaction R12382: UDP-glucose + Protopanaxadiol <=> UDP + Ginsenoside C-K [EC 2.4.1.363]. Catalysed by ginsenoside 20-O-glucosyltransferase (UGTPg1, K23520).
Ginsenoside C-K <=> Ginsenoside F2. Reaction R12384: UDP-glucose + Ginsenoside C-K <=> UDP + Ginsenoside F2 [EC 2.4.1.364]. Catalysed by protopanaxadiol-type ginsenoside 3-O-glucosyltransferase (UGT74AE2, K23521).
Ginsenoside F2 <=> Ginsenoside Rd. Reaction R12386: UDP-glucose + Ginsenoside F2 <=> UDP + Ginsenoside Rd [EC 2.4.1.365]. Catalysed by protopanaxadiol-type ginsenoside-3-O-glucoside 2''-O-glucosyltransferase (UGT94Q2, K23522).
Links Ginsenoside Rd and Ginsenoside Rb1. Reaction R10607: UDP-glucose + Ginsenoside Rd <=> UDP + Ginsenoside Rb1 [EC 2.4.1.314]. Enzyme: ginsenoside Rd glucosyltransferase.
Protopanaxadiol <=> (20S)-Ginsenoside Rh2. Reaction R12383: UDP-glucose + Protopanaxadiol <=> UDP + (20S)-Ginsenoside Rh2 [EC 2.4.1.364]. Catalysed by protopanaxadiol-type ginsenoside 3-O-glucosyltransferase (UGT74AE2, K23521).
(20S)-Ginsenoside Rh2 <=> Ginsenoside Rg3. Reaction R12385: UDP-glucose + (20S)-Ginsenoside Rh2 <=> UDP + Ginsenoside Rg3 [EC 2.4.1.365]. Catalysed by protopanaxadiol-type ginsenoside-3-O-glucoside 2''-O-glucosyltransferase (UGT94Q2, K23522).
Prunasin <=> Mandelonitrile. Reaction R10638: Mandelonitrile + UDP-glucose <=> Prunasin + UDP [EC 2.4.1.354]. Catalysed by (R)-mandelonitrile beta-glucosyltransferase (UGT85A19, K22706).
OA-6129 A <=> OA-6129 B2. Reaction R10735: OA-6129 A + 2-Oxoglutarate + Oxygen <=> OA-6129 B2 + Succinate + CO2 [EC 1.14.20.-]. Catalysed by 2-oxoglutarate-dependent dioxygenase (thnQ, cmmQ, K18562).
Reaction R10750: OA-6129 B2 <=> OA-6129 B1. Catalysed by putative hydratase (cmm17, K18570).
OA-6129 B1 <=> OA-6129 C. Reaction R10751: 3'-Phosphoadenylyl sulfate + OA-6129 B1 <=> Adenosine 3',5'-bisphosphate + OA-6129 C [EC 2.8.2.-]. Catalysed by putative sulfotransferase (cmmSu, K18571).
OA-6129 C <=> Deacetylepithienamycin F. Reaction R10752: OA-6129 C + H2O <=> Deacetylepithienamycin F + Pantothenate [EC 3.5.1.-]. Catalysed by putative pantetheine hydrolase (cmmT, thnT, K18572).
Deacetylepithienamycin F <=> Epithienamycin F. Reaction R10746: Acetyl-CoA + Deacetylepithienamycin F <=> CoA + Epithienamycin F [EC 2.3.1.-]. Catalysed by N-acetyltransferase (thnF, cmmF, K18566).
Epithienamycin F <=> Epithienamycin E. Reaction R10741: Epithienamycin F + 2-Oxoglutarate + Oxygen <=> Epithienamycin E + Succinate + CO2 + H2O [EC 1.14.20.-]. Catalysed by 2-oxoglutarate-dependent dioxygenase (thnG, cmmG, K18565).
Epithienamycin E <=> MM 4550. Reaction R10742: Epithienamycin E + 2-Oxoglutarate + Oxygen <=> MM 4550 + Succinate + CO2 [EC 1.14.20.-]. Catalysed by 2-oxoglutarate-dependent dioxygenase (thnG, cmmG, K18565).
Reaction R10739: C20819 <=> 2,3-Dihydrothienamycin.
2,3-Dihydrothienamycin <=> Thienamycin. Reaction R10740: 2,3-Dihydrothienamycin + 2-Oxoglutarate + Oxygen <=> Thienamycin + Succinate + CO2 + H2O [EC 1.14.20.-]. Catalysed by 2-oxoglutarate-dependent dioxygenase (thnG, cmmG, K18565).
Thienamycin <=> N-Acetylthienamycin. Reaction R10745: Acetyl-CoA + Thienamycin <=> CoA + N-Acetylthienamycin [EC 2.3.1.-]. Catalysed by N-acetyltransferase (thnF, cmmF, K18566).
Very-long-chain (3R)-3-hydroxyacyl-CoA <=> Very-long-chain 3-oxoacyl-CoA. Reaction R10826: Very-long-chain (3R)-3-hydroxyacyl-CoA + NADP+ <=> Very-long-chain 3-oxoacyl-CoA + NADPH + H+ [EC 1.1.1.330]. Catalysed by 17beta-estradiol 17-dehydrogenase / very-long-chain 3-oxoacyl-CoA reductase (HSD17B12, KAR, K10251).
Very-long-chain (3R)-3-hydroxyacyl-CoA <=> Very-long-chain trans-2,3-dehydroacyl-CoA. Reaction R10827: Very-long-chain (3R)-3-hydroxyacyl-CoA <=> Very-long-chain trans-2,3-dehydroacyl-CoA + H2O [EC 4.2.1.134]. Catalysed by very-long-chain (3R)-3-hydroxyacyl-CoA dehydratase (HACD, PHS1, K10703).
Very-long-chain trans-2,3-dehydroacyl-CoA <=> Very-long-chain acyl-CoA. Reaction R10828: Very-long-chain acyl-CoA + NADP+ <=> Very-long-chain trans-2,3-dehydroacyl-CoA + NADPH + H+ [EC 1.3.1.93]. Catalysed by very-long-chain enoyl-CoA reductase (TER, TSC13, K10258).
Very-long-chain acyl-CoA <=> Very-long-chain alpha-carboxyacyl-CoA. Reaction R13256: ATP + Very-long-chain acyl-CoA + HCO3- <=> ADP + Orthophosphate + Very-long-chain alpha-carboxyacyl-CoA [EC 6.4.1.-]. Catalysed by acetyl-CoA/propionyl-CoA/long-chain acyl-CoA carboxylase, biotin carboxylase, biotin carboxyl carrier protein (bccA, pccA, K11263); long-chain acyl-CoA carboxylase carboxyl transferase subunit (accD4, K27093); propionyl-CoA/long-chain acyl-CoA carboxylase carboxyl transferase subunit (accD5, K27094); acyl-CoA carboxylase epsilon subunit (accE5, accE, K27095).
7-Deoxyloganetin <=> Deoxyloganin. Reaction R10835: UDP-glucose + 7-Deoxyloganetin <=> UDP + Deoxyloganin [EC 2.4.1.324]. Catalysed by 7-deoxyloganetin glucosyltransferase (UGT85A23_24, K21374).
Deoxyloganin <=> Loganin. Reaction R03556: Deoxyloganin + [Reduced NADPH---hemoprotein reductase] + Oxygen <=> Loganin + [Oxidized NADPH---hemoprotein reductase] + H2O [EC 1.14.14.85]. Catalysed by 7-deoxyloganate 7-hydroxylase (CYP72A224, K23276).
C20913 <=> C20914. Reaction R10887: C20913 <=> C20914 + CO2 [EC 4.1.1.-]. Catalysed by decarboxylase (tabA, K19108).
Reaction R10889: C20915 <=> C20916. Catalysed by putative beta-lactam synthetase (tblS, K19109).
Reaction R10890: C20916 <=> Tabtoxin. Catalysed by putative 2-oxoglutarate oxygenase (tblC, K19110).
Tabtoxin <=> Tabtoxinine-beta-lactam. Reaction R10891: Tabtoxin + H2O <=> Tabtoxinine-beta-lactam + L-Threonine [EC 3.4.-.-]. Catalysed by putative tabtoxin peptidase (tabP, K19111).
Tabtoxinine-beta-lactam <=> N1-Acetyl-tabtoxinine-beta-lactam. Reaction R10893: Acetyl-CoA + Tabtoxinine-beta-lactam <=> CoA + N1-Acetyl-tabtoxinine-beta-lactam [EC 2.3.1.-]. Catalysed by acetyltransferase (ttr, K19113).
Tabtoxin <=> Tabtoxinine-beta-lactam. Reaction R10892: ATP + Tabtoxinine-beta-lactam + L-Threonine <=> ADP + Orthophosphate + Tabtoxin [EC 6.3.2.-]. Catalysed by L-Amino acid ligase (tblF, tabS, K19112).
Bacteriochlorophyll a <=> Geranylgeranyl bacteriochlorophyllide a. Reaction R11226: Bacteriochlorophyll a + 3 NADP+ <=> Geranylgeranyl bacteriochlorophyllide a + 3 NADPH + 3 H+ [EC 1.3.1.111]. Catalysed by geranylgeranyl diphosphate/geranylgeranyl-bacteriochlorophyllide a reductase (chlP, bchP, K10960).
Reaction R11255: Cetoniacytone B <=> Cetoniacytone A. Catalysed by cetoniacytone B acyltransferase (cetD, K20443).
2'-Deamino-2'-hydroxyneamine <=> Kanamycin D. Reaction R11271: UDP-glucose + 2'-Deamino-2'-hydroxyneamine <=> UDP + Kanamycin D [EC 2.4.1.301]. Catalysed by 2'-deamino-2'-hydroxyneamine 1-alpha-D-kanosaminyltransferase (kanE, kanM2, K20573).
Neamine <=> 4'-Oxonebramine. Reaction R11275: Neamine + S-Adenosyl-L-methionine + Reduced acceptor <=> 4'-Oxonebramine + L-Methionine + 5'-Deoxyadenosine + Acceptor + H2O. Catalysed by radical SAM diol-dehydratase (aprD4, K20575).
4'-Oxonebramine <=> Nebramine. Reaction R11277: 4'-Oxonebramine + NADPH + H+ <=> Nebramine + NADP+ [EC 1.1.1.-]. Catalysed by NADP-dependent dehydrogenase (aprD3, K20576).
Nebramine <=> Tobramycin. Reaction R11278: UDP-kanosamine + Nebramine <=> UDP + Tobramycin [EC 2.4.1.-]. Catalysed by glycosyltransferase (tobM2, K20578).
Tobramycin <=> Nebramycin 5'. Reaction R10767: Tobramycin + Carbamoyl phosphate + ATP + H2O <=> Nebramycin 5' + AMP + Diphosphate + Orthophosphate [EC 6.1.2.2]. Catalysed by nebramycin 5' synthase (tobZ, K20579).
Paromomycin II <=> 6'''-Deamino-6'''-oxoparomomycin II. Reaction R11285: Paromomycin II + 2-Oxoglutarate <=> 6'''-Deamino-6'''-oxoparomomycin II + L-Glutamate [EC 2.6.1.-]. Catalysed by paromomycin transaminase (livB, parB, K20585).
Reaction R11286: Paromomycin II <=> Paromomycin [EC 5.1.3.-]. Catalysed by 5'''-epimerase (livN, parN, K20588).
Reaction R11287: Paromomycin II <=> 5'''-epi-Lividomycin B. Catalysed by oxidoreductase (livW, K20586); dehydrogenase (livY, K20587).
Reaction R11288: 5'''-epi-Lividomycin B <=> Lividomycin B [EC 5.1.3.-]. Catalysed by 5'''-epimerase (livN, parN, K20588).
Valienol 1-phosphate <=> GDP-valienol. Reaction R11402: GTP + Valienol 1-phosphate <=> Diphosphate + GDP-valienol [EC 2.7.7.91]. Catalysed by valienol-1-phosphate guanylyltransferase (acbR, vldB, K20427).
Calcidiol <=> Vitamin D3. Reaction R11458: Vitamin D3 + Oxygen + 2 Reduced ferredoxin + 2 H+ <=> Calcidiol + 2 Oxidized ferredoxin + H2O [EC 1.14.15.22]. Catalysed by vitamin D 1,25-hydroxylase (CYP105A1, K21146).
